Pathway figure: The insulin signaling pathway in Caenorhabditis elegans
Paper: Insulin signaling in the aging of healthy and proteotoxically stressed mechanosensory neurons. Courtney Scerbak, et al. Front Genet. 2014;5:212. PMC4107846, F1
Text mining of the figure suggests these Caenorhabditis elegans genes: ins-1, ins-39, daf-2, daf-18, age-1, akt-1, daf-16

Caption: The insulin signaling pathway in Caenorhabditis elegans. Upon insulin ligand binding to the DAF-2 insulin receptor in C. elegans, AGE-1 (homolog to mammalian PI3-K) is activated and converts PIP2 to PIP3 at the cellular membrane. PIP3 activates the central kinase AKT-1 (ortholog to mammalian PKB), which phosphorylates DAF-16, the C. elegans FOXO transcription factor, preventing its entry into the nucleus where it would otherwise regulate the expression of genes contributing to longevity, stress response, and metabolism. The DAF-18 (homolog to mammalian PTEN) phosphatase negatively regulates the system by decreasing the amount of PIP3 present at the membrane by reconverting it to PIP2.
